# molybdopterin synthase

Organism: Arabidopsis thaliana

## Subunits
molybdopterin synthase large subunit (CNX6, UniProt O22827), 2 copies, EC 2.8.1.12. Molybdopterin (MPT) synthase, located in the cytosol, catalyzes the third reaction in molybdenum cofactor biosynthesis whereby cyclic pyranopterin monophosphate (cPMP) is converted to molybdopterin. MPT synthase is a heterotetramer composed of 2 large (CNX6) and 2 small (CNX7) subunits. The two large subunits are catalytic, and together they form a dimer.
molybdopterin synthase small subunit (CNX7, UniProt Q9S7A3), 2 copies, EC 2.8.1.12. Molybdopterin (MPT) synthase, located in the cytosol, catalyzes the third reaction in molybdenum cofactor biosynthesis whereby cyclic pyranopterin monophosphate (cPMP) is converted to molybdopterin. MPT synthase is a heterotetramer composed of 2 large (CNX6) and 2 small (CNX7) subunits. The two small subunits are thiocarboxylated by molydopterin synthase sulfurtransferase, and each transfers a sulfur to cPMP to generate the dithiolene in molybdopterin.

## Reactions catalysed
Cyclic pyranopterin monophosphate + Water => Molybdopterin + 4 Hydrogen Ion